BioModels MODEL1006230083: Kroll2000_PTH_BoneFormationDesorption

Publication: PMID 10824426

This a model from the article:
Parathyroid hormone temporal effects on bone formation and resorption.
Kroll MH. Bull Math Biol 2000 Jan;62(1):163-88 10824426 ,
Abstract:
Parathyroid hormone (PTH) paradoxically causes net bone loss (resorption) when administered in a continuous fashion, and net bone formation (deposition) when administered intermittently. Currently no pharmacological formulations are available to promote bone formation, as needed for the treatment of osteoporosis. The paradoxical behavior of PTH confuses endocrinologists, thus, a model bone resorption or deposition dependent on the timing of PTH administration would de-mystify this behavior and provide the basis for logical drug formulation. We developed a mathematical model that accounts for net bone loss with continuous PTH administration and net bone formation with intermittent PTH administration, based on the differential effects of PTH on the osteoblastic and osteoclastic populations of cells. Bone, being a major reservoir of body calcium, is under the hormonal control of PTH. The overall effect of PTH is to raise plasma levels of calcium, partly through bone resorption. Osteoclasts resorb bone and liberate calcium, but they lack receptors for PTH. The preosteoblastic precursors and preosteoblasts possess receptors for PTH, upon which the hormone induces differentiation from the precursor to preosteoblast and from the preosteoblast to the osteoblast. The osteoblasts generate IL-6; IL-6 stimulates preosteoclasts to differentiate into osteoclasts. We developed a mathematical model for the differentiation of osteoblastic and osteoclastic populations in bone, using a delay time of 1 hour for differentiation of preosteoblastic precursors into preosteoblasts and 2 hours for the differentiation of preosteoblasts into osteoblasts. The ratio of the number of osteoblasts to osteoclasts indicates the net effect of PTH on bone resorption and deposition; the timing of events producing the maximum ratio would induce net bone deposition. When PTH is pulsed with a frequency of every hour, the preosteoblastic population rises and decreases in nearly a symmetric pattern, with 3.9 peaks every 24 hours, and 4.0 peaks every 24 hours when PTH is administered every 6 hours. Thus, the preosteoblast and osteoblast frequency depends more on the nearly constant value of the PTH, rather than on the frequency of the PTH pulsations. Increasing the time delay gradually increases the mean value for the number of osteoblasts. The osteoblastic population oscillates for all intermittent administrations of PTH and even when the PTH infusion is constant. The maximum ratio of osteoblasts to osteoclasts occurs when PTH is administered in pulses of every 6 hours. The delay features in the model bear most of the responsibility for the occurrence of these oscillations, because without the delay and in the presence of constant PTH infusions, no oscillations occur. However, with a delay, under constant PTH infusions, the model generates oscillations. The osteoblast oscillations express limit cycle behavior. Phase plane analysis show simple and complex attractors. Subsequent to a disturbance in the number of osteoblasts, the osteoblasts quickly regain their oscillatory behavior and cycle back to the original attractor, typical of limit cycle behavior. Further, because the model was constructed with dissipative and nonlinear features, one would expect ensuing oscillations to show limit cycle behavior. The results from our model, increased bone deposition with intermittent PTH administration and increased bone resorption with constant PTH administration, conforms with experimental observations and with an accepted explanation for osteoporosis.
This model was taken from the CellML repository and automatically converted to SBML.
The original model was: Kroll MH. (2000) - version=1.0
The original CellML model was created by:
Catherine Lloyd
The University of Auckland


Rules and equations
- d(Y)/dt = k1 * C1 * P / (K + P) * C - (k2 * C2 * (1 - P / (K + P)) * Y + ky * Y)
- d(X)/dt = k2 * C2 * (1 - P / (K + P)) * Y - k3 * X
- d(P)/dt = {10 - k4 * P if time >= 0 and time < 6; -k4 * P if time >= 6 and time < 12; 10 - k4 * P if time >= 12 and time < 18; -k4 * P if time >= 18 and time < 24; 10 - k4 * P if time >= 24 and time < 30; -k4 * P if time >= 30 and time < 36; 10 - k4 * P if time >= 36 and time < 42; -k4 * P if time >= 42 and time < 48; 10 - k4 * P if time >= 48 and time < 54; -k4 * P if time >= 54 and time < 60; 10 - k4 * P if time >= 60 and time < 66; -k4 * P if time >= 66 and time < 72; 10 - k4 * P if time >= 72 and time < 78; -k4 * P if time >= 78 and time < 84; 10 - k4 * P if time >= 84 and time < 90; -k4 * P if time >= 90 and time < 96}
- d(Z)/dt = k5 * C3 * IL6 / (K2 + IL6) - k6 * Z
- d(IL6)/dt = 0.1 * X - 10 * IL6

Parameters
Y = 10; X = 500; P = 10; Z = 200; IL6 = 1.9; C = 50; k1 = 1; k2 = 1.3; k3 = 0.05; k4 = 0.9; k5 = 5; k6 = 0.02
ky = 0.01; K = 5; K2 = 2; C1 = 1; C2 = 1; C3 = 1